Regulator: hsa-miR-148a-5p
Type: microRNA
Organism: Homo sapiens
Identifier: URS00003E16E5_9606

Targets:
- hsa-miR-148a-5p (microRNA) represses the expression of WNT1 by post transcriptional regulation. PMID 26707142